SH3GL2: innate immunity interactions
Curated in InnateDB. Organism: Homo sapiens.

APP interacts with SH3GL2 (physical association). protein array, PMID 21832049
Complex of 3 interactors (physical association). coimmunoprecipitation, kidney cell line, PMID 17038327; pull down, kidney cell line, PMID 17038327
IL6 interacts with SH3GL2 (physical association; IL6 dna). two hybrid, PMID 16169070